Reaction: H2O + p-Nitrophenyl-N-acetyl-beta-D-galactosaminide <-> p-Nitrophenol + N-Acetyl-beta-D-galactosamine (SABIO-RK)
MetaNetX Reaction: MNXR134054

Caenorhabditis elegans: beta-N-acetylhexosaminidase (EC 3.2.1.52), hex-1 (Q22492). Source: Biosynthesis of truncated N-linked oligosaccharides results from non-orthologous hexosaminidase-mediated mechanisms in nematodes, plants, and insects (PMID 17636254).
  - H2O + p-Nitrophenyl-N-acetyl-beta-D-galactosaminide => N-Acetyl-beta-D-galactosamine + p-Nitrophenol; inhibited by 6-Acetamido-6-deoxycastanospermine; rate law Inhibition; recombinant; pH 5.5, 37 °C; Ki(6-Acetamido-6-deoxycastanospermine) 5e-06 M, concentration(p-Nitrophenyl-N-acetyl-beta-D-galactosaminide) 0.001 to 0.0025 M, concentration(6-Acetamido-6-deoxycastanospermine) 0 to 2.5e-05 M
  - p-Nitrophenyl-N-acetyl-beta-D-galactosaminide + H2O => p-Nitrophenol + N-Acetyl-beta-D-galactosamine; inhibited by 2-Acetamido-1,2-dideoxynojirimycin; rate law Inhibition; recombinant; pH 5.5, 37 °C; Ki(2-Acetamido-1,2-dideoxynojirimycin) 0.001 M
  - p-Nitrophenyl-N-acetyl-beta-D-galactosaminide + H2O => p-Nitrophenol + N-Acetyl-beta-D-galactosamine; inhibited by PUGNAc; rate law Inhibition; recombinant; pH 5.5, 37 °C; Ki(PUGNAc) 2e-06 M
Cellulomonas fimi: beta-N-acetylhexosaminidase (EC 3.2.1.52), hex20 (Q7WUL4). Source: Characterization of a beta-N-acetylhexosaminidase and a beta-N-acetylglucosaminidase/beta-glucosidase from Cellulomonas fimi (PMID 16762038).
  - p-Nitrophenyl-N-acetyl-beta-D-galactosaminide + H2O => N-Acetyl-beta-D-galactosamine + p-Nitrophenol; rate law Michaelis-Menten; recombinant; pH 7.08, 25 °C; kcat 129 s^-1, kcat/Km(p-Nitrophenyl-N-acetyl-beta-D-galactosaminide) 1.95e+06 M^-1 s^-1, Km(p-Nitrophenyl-N-acetyl-beta-D-galactosaminide) 6.6e-05 M, concentration(p-Nitrophenyl-N-acetyl-beta-D-galactosaminide) 0 to 0.001 M, concentration(unknown compound) 5.59e-05 mg/ml
Homo sapiens: beta-N-acetylhexosaminidase (EC 3.2.1.52), HEXA (P06865), HEXB (P07686). Source: Studies on the substrate specificity of hexosaminidase A and B from liver (PMID 4346630).
  - H2O + p-Nitrophenyl-N-acetyl-beta-D-galactosaminide => p-Nitrophenol + N-Acetyl-beta-D-galactosamine; tissue liver; rate law Michaelis-Menten; pH 3.8, 37 °C; Km(p-Nitrophenyl-N-acetyl-beta-D-galactosaminide) 0.000403 M
  - H2O + p-Nitrophenyl-N-acetyl-beta-D-galactosaminide => p-Nitrophenol + N-Acetyl-beta-D-galactosamine; tissue liver; rate law Michaelis-Menten; pH 3.8, 37 °C; Km(p-Nitrophenyl-N-acetyl-beta-D-galactosaminide) 0.000375 M
Homo sapiens: beta-N-acetylhexosaminidase (EC 3.2.1.52), HEXB (P07686). Source: Studies on the substrate specificity of hexosaminidase A and B from liver (PMID 4346630).
  - H2O + p-Nitrophenyl-N-acetyl-beta-D-galactosaminide => N-Acetyl-beta-D-galactosamine + p-Nitrophenol; tissue liver; rate law Michaelis-Menten; pH 3.8, 37 °C; Km(p-Nitrophenyl-N-acetyl-beta-D-galactosaminide) 0.0004 M
  - H2O + p-Nitrophenyl-N-acetyl-beta-D-galactosaminide => p-Nitrophenol + N-Acetyl-beta-D-galactosamine; tissue liver; rate law Michaelis-Menten; pH 3.8, 37 °C; Km(p-Nitrophenyl-N-acetyl-beta-D-galactosaminide) 0.0025 M
Mus musculus: beta-N-acetylhexosaminidase (EC 3.2.1.52).
  - p-Nitrophenyl-N-acetyl-beta-D-galactosaminide + H2O => N-Acetyl-beta-D-galactosamine + p-Nitrophenol; rate law Michaelis-Menten; recombinant; pH 5.5, 37 °C; concentration(p-Nitrophenyl-N-acetyl-beta-D-galactosaminide) 0 to 0.0005 M, Km(p-Nitrophenyl-N-acetyl-beta-D-galactosaminide) 0.00025 M
Rattus norvegicus: beta-N-acetylhexosaminidase (EC 3.2.1.52), Hexa (Q641X3), Hexb (Q6AXR4). Source: Effects of several alcohols on glycosidase activities in rat liver and brain (PMID 1499277).
  - H2O + p-Nitrophenyl-N-acetyl-beta-D-galactosaminide => N-Acetyl-beta-D-galactosamine + p-Nitrophenol; tissue liver; pH 4.5, 37 °C; Vmax 9.667e-09 ± 3.167e-09 katal g^-1, Km(p-Nitrophenyl-N-acetyl-beta-D-galactosaminide) 7e-05 ± 1e-05 M, concentration(p-Nitrophenyl-N-acetyl-beta-D-galactosaminide) 1.5e-05 to 0.0003 M
  - p-Nitrophenyl-N-acetyl-beta-D-galactosaminide + H2O => p-Nitrophenol + N-Acetyl-beta-D-galactosamine; tissue liver; pH 4.5, 37 °C; concentration(p-Nitrophenyl-N-acetyl-beta-D-galactosaminide) 0.0006 to 0.0025 M, Km(p-Nitrophenyl-N-acetyl-beta-D-galactosaminide) 0.00081 ± 7e-05 M, Vmax 2.533e-08 ± 8e-09 katal g^-1
  - p-Nitrophenyl-N-acetyl-beta-D-galactosaminide + H2O => N-Acetyl-beta-D-galactosamine + p-Nitrophenol; tissue liver; pH 4.5, 37 °C; Vmax 2.917e-08 ± 5e-09 katal g^-1, concentration(p-Nitrophenyl-N-acetyl-beta-D-galactosaminide) 0.0006 to 0.0025 M, Km(p-Nitrophenyl-N-acetyl-beta-D-galactosaminide) 0.00076 ± 0.00013 M
  - H2O + p-Nitrophenyl-N-acetyl-beta-D-galactosaminide => p-Nitrophenol + N-Acetyl-beta-D-galactosamine; tissue liver; pH 4.5, 37 °C; concentration(p-Nitrophenyl-N-acetyl-beta-D-galactosaminide) 0.0006 to 0.0025 M, Vmax 2.35e-08 ± 3.833e-09 katal g^-1, Km(p-Nitrophenyl-N-acetyl-beta-D-galactosaminide) 0.00079 ± 0.00011 M
Rattus norvegicus: beta-N-acetylhexosaminidase (EC 3.2.1.52), Hexb (Q6AXR4), Hexa (Q641X3). Source: Effects of several alcohols on glycosidase activities in rat liver and brain (PMID 1499277).
  - H2O + p-Nitrophenyl-N-acetyl-beta-D-galactosaminide => N-Acetyl-beta-D-galactosamine + p-Nitrophenol; tissue liver; pH 4.5, 37 °C; concentration(p-Nitrophenyl-N-acetyl-beta-D-galactosaminide) 1.5e-05 to 0.0003 M, Vmax 1.05e-08 ± 2.167e-09 katal g^-1, Km(p-Nitrophenyl-N-acetyl-beta-D-galactosaminide) 7e-05 ± 1e-05 M
  - p-Nitrophenyl-N-acetyl-beta-D-galactosaminide + H2O => p-Nitrophenol + N-Acetyl-beta-D-galactosamine; tissue liver; pH 4.5, 37 °C; Km(p-Nitrophenyl-N-acetyl-beta-D-galactosaminide) 7e-05 ± 1e-05 M, Vmax 9e-09 ± 4.5e-09 katal g^-1, concentration(p-Nitrophenyl-N-acetyl-beta-D-galactosaminide) 1.5e-05 to 0.0003 M
  - p-Nitrophenyl-N-acetyl-beta-D-galactosaminide + H2O => p-Nitrophenol + N-Acetyl-beta-D-galactosamine; tissue liver; pH 4.5, 37 °C; Km(p-Nitrophenyl-N-acetyl-beta-D-galactosaminide) 7e-05 ± 2e-05 M, Vmax 7.333e-09 ± 6.667e-10 katal g^-1, concentration(p-Nitrophenyl-N-acetyl-beta-D-galactosaminide) 1.5e-05 to 0.0003 M
  - H2O + p-Nitrophenyl-N-acetyl-beta-D-galactosaminide => N-Acetyl-beta-D-galactosamine + p-Nitrophenol; tissue liver; pH 4.5, 37 °C; Vmax 1.2e-08 ± 3.333e-10 katal g^-1, concentration(p-Nitrophenyl-N-acetyl-beta-D-galactosaminide) 1.5e-05 to 0.0003 M, Km(p-Nitrophenyl-N-acetyl-beta-D-galactosaminide) 8e-05 ± 1e-05 M
  - p-Nitrophenyl-N-acetyl-beta-D-galactosaminide + H2O => N-Acetyl-beta-D-galactosamine + p-Nitrophenol; tissue liver; pH 4.5, 37 °C; Km(p-Nitrophenyl-N-acetyl-beta-D-galactosaminide) 0.00082 ± 0.00021 M, Vmax 1.767e-08 ± 3.167e-09 katal g^-1, concentration(p-Nitrophenyl-N-acetyl-beta-D-galactosaminide) 0.0006 to 0.0025 M
  - H2O + p-Nitrophenyl-N-acetyl-beta-D-galactosaminide => N-Acetyl-beta-D-galactosamine + p-Nitrophenol; tissue liver; pH 4.5, 37 °C; Km(p-Nitrophenyl-N-acetyl-beta-D-galactosaminide) 0.00082 ± 3e-05 M, concentration(p-Nitrophenyl-N-acetyl-beta-D-galactosaminide) 0.0006 to 0.0025 M, Vmax 2.333e-08 ± 1e-08 katal g^-1
Also curated for: Mus musculus EC 3.2.1.52 beta-N-acetylhexosaminidase (PMID 19040401).